# Protein tyrosine phosphatase receptor type D (gene PTPRD, UniProt Q2HXI4, HMDBP10091, locus 9p23-p24.3)

Organism: Homo sapiens
Type: enzyme
Location: Cytoplasmic
General function: Involved in phosphatase activity
Specific function: Protein tyrosine phosphate + H(2)O = protein tyrosine + phosphate
Domains: I-set (PF07679), fn3 (PF00041), Y_phosphatase (PF00102)

## Associated metabolites
Phosphate; Water

## Gene Ontology
Function: catalytic activity; hydrolase activity; hydrolase activity, acting on ester bonds; phosphoric ester hydrolase activity; phosphatase activity; phosphoprotein phosphatase activity; protein tyrosine phosphatase activity
Process: protein amino acid dephosphorylation; dephosphorylation; phosphate metabolic process; phosphorus metabolic process; cellular metabolic process; metabolic process